Frenolicin biosynthetic gene cluster (DoBISCUIT)

Organism: Streptomyces roseofulvus; strain AK24158

Genes, in cluster order
- frnA (Fren_00010, AF058302 1563-3875, +): putative transcriptional regulator/putative ABC transporter substrate-binding protein. 4.3 transport
- frnB (Fren_00020, AF058302 3872-4843, +): putative ABC transporter permease protein. 4.3 transport
  note: FrnB; similar to Escherichia coli DPPB
  PMID 9987134: Mannopinic acid and agropinic acid catabolism region of the octopine-type Ti plasmid pTi15955. (Mol Microbiol. , 1999) Curator's comment: 400th(O50262) 33%, 3e-37 Rhizobium radiobacter_agaB AgaB AgaC, AgaB and AgaDはagropinic acid uptake systemに関与。 AgrobacteriumのAgaBがヒット。 Agrobacteriumが寄生した植物に作らせるアミノ酸誘導体でOpineにMannosyl基がついているもののTransporterを、Ti-plasmidのクローニングにより発見した。 Agropinic acid依存の発現を確認。 ACC P0AEF8 PmId PMID 7536291: The dipeptide permease of Escherichia coli closely resembles other bacterial transport systems and shows growth-phase-dependent expression. (Mol Microbiol. , 1994) PMID 16905647: The housekeeping dipeptide permease is the Escherichia coli heme transporter and functions with two optional peptide binding proteins. (Proc Natl Acad Sci U S A. , 2006) Curator's comment: Blast id30.45%, 2e-23 E.coli_dppB Dipeptide transport system permease protein DppB --- [PMID:7536291](1994) abstract 2つまたは3つのL-アミノ酸から成るpeptideをtransportするdipeptide permease(Dpp)をコードするdpp locusのシークエンス。 dppABCDEのoperonを編成。 -- [PMID:16905647](2006) E.coli K12はヘム鉄を使用するため、dipeptide inner membrane ATP-binding cassette transporter (DppBCDF)と、2つのperiplasmic binding proteins: MppA or DppAのどちらかを要求する。
- frnC (Fren_00030, AF058302 4947-5771, +): putative ABC transporter permease protein. 4.3 transport
  note: FrnC; similar to Escherichia coli DPPC
  PMID 7536291: The dipeptide permease of Escherichia coli closely resembles other bacterial transport systems and shows growth-phase-dependent expression. (Mol Microbiol. , 1994) PMID 16905647: The housekeeping dipeptide permease is the Escherichia coli heme transporter and functions with two optional peptide binding proteins. (Proc Natl Acad Sci U S A. , 2006) Curator's comment: 355th(P77463) 35%, 7e-38 E.coli_dppC(yddQ) Probable D,D-dipeptide transport system permease protein ddpC --- [PMID:7536291](1994) abstract 2つまたは3つのL-アミノ酸から成るpeptideをtransportするdipeptide permease(Dpp)をコードするdpp locusのシークエンス。 dppABCDEのoperonを編成。 -- [PMID:16905647](2006) E.coli K12はヘム鉄を使用するため、dipeptide inner membrane ATP-binding cassette transporter (DppBCDF)と、2つのperiplasmic binding proteins: MppA or DppAのどちらかを要求する。 ACC O50261 PmId PMID 9987134: Mannopinic acid and agropinic acid catabolism region of the octopine-type Ti plasmid pTi15955. (Mol Microbiol. , 1999) Curator's comment: Blast id31.73%, 2e-20 Rhizobium radiobacter(Plasmid Ti)_agaC AgaC AgaC, AgaB and AgaDはagropinic acid uptake systemに関与。
- frnD (Fren_00040, AF058302 5768-7342, +): putative ABC transporter ATP-binding protein. 4.3 transport
  note: FrnD; similar to Streptomyces peucetius DRRA
  PMID 7536291: The dipeptide permease of Escherichia coli closely resembles other bacterial transport systems and shows growth-phase-dependent expression. (Mol Microbiol. , 1994) PMID 16905647: The housekeeping dipeptide permease is the Escherichia coli heme transporter and functions with two optional peptide binding proteins. (Proc Natl Acad Sci U S A. , 2006) Curator's comment: >N-terminal Blast id35.46%, 8e-43 E.coli_dppD Dipeptide transport ATP-binding protein DppD --- [PMID:7536291](1994) abstract 2つまたは3つのL-アミノ酸から成るpeptideをtransportするdipeptide permease(Dpp)をコードするdpp locusのシークエンス。 dppABCDEのoperonを編成。 -- [PMID:16905647](2006) E.coli K12はヘム鉄を使用するため、dipeptide inner membrane ATP-binding cassette transporter (DppBCDF)と、2つのperiplasmic binding proteins: MppA or DppAのどちらかを要求する。 ACC P37313 PmId PMID 7536291: The dipeptide permease of Escherichia coli closely resembles other bacterial transport systems and shows growth-phase-dependent expression. (Mol Microbiol. , 1994) PMID 16905647: The housekeeping dipeptide permease is the Escherichia coli heme transporter and functions with two optional peptide binding proteins. (Proc Natl Acad Sci U S A. , 2006) Curator's comment: >C-terminal Blast id40.16%, 1e-41 E.coli_dppF(dppE) Dipeptide transport ATP-binding protein DppF -- [PMID:7536291](1994) abstract 2つまたは3つのL-アミノ酸から成るpeptideをtransportするdipeptide permease(Dpp)をコードするdpp locusのシークエンス。 dppABCDEのoperonを編成。 -- [PMID:16905647](2006) E.coli K12はヘム鉄を使用するため、dipeptide inner membrane ATP-binding 
- frnE (Fren_00050, AF058302 7460-8110, +): hypothetical protein. 5.4 hypothetical protein
- frnF (Fren_00060, AF058302 8271-9824, +): putative drug resistance transporter. 4.3 transport
  note: FrnF; actVA-ORF1 homolog
  PMID 10198016: Mitomycin resistance in Streptomyces lavendulae includes a novel drug-binding-protein-dependent export system. (J Bacteriol. , 1999) Curator's comment: Blast 8th, id47%, 1e-89 Streptomyces lavendulae_mct Mct(Putative mitomycin C translocase) mctの挿入不活化mutantではmitomycin Cの感受性がかなり強くなる。 E.coliでmctを発現するとmitomycin C抵抗性が5倍に増え、細胞内の薬剤蓄積が減る。 mctとmrdを一緒にE.coliで発現すると、抵抗性は150倍になる。
- frnG (Fren_00070, AF058302 10091-10939, +): putative transcriptional regulator. SARP family; 4.1 transcriptional regulator
  note: FrnG; actII-ORF4 homolog
  PMID 11985721: Differential roles of two SARP-encoding regulatory genes during tylosin biosynthesis. (Mol Microbiol. , 2002) PMID 16942604: Regulation of tylosin biosynthesis involving 'SARP-helper' activity. (Mol Microbiol. , 2006) Curator's comment: Blast 5th, id48%, 2e-50 Streptomyces fradiae_tylS Hypothetical pathway specific regulatory protein TylS --- [PMID:11985721](2002) tylSはtylosin産生に必須。 TysSはtylRなどの遺伝子発現を調節する。 -- [PMID:16942604](2006) TylSでtylUは調節される。 tylU破壊でTylRが減少し、tylosin収量が80%になる。 TylS and TylUは、tylRの発現を促進するために協調して働く。 ACC P25047 NITE Adria_00210 PmId PMID 1729206: Regulation of secondary metabolism in Streptomyces spp. and overproduction of daunorubicin in Streptomyces peucetius. (J Bacteriol. , 1992) PMID 7868593: Functional characterization and transcriptional analysis of the dnrR1 locus, which controls daunorubicin biosynthesis in Streptomyces peucetius. (J Bacteriol. , 1995) PMID 8971703: Purification and characterization of the DNA-binding protein DnrI, a transcriptional factor of daunorubicin biosynthesis in Streptomyces peucetius. (Mol Microbiol. , 1996) PMID 16545946: Feedback regulation of doxorubicin biosynthesis in Streptomyces peucetius. (Res Microbiol. , 2006) PMID 20529134: Modulation of dnrN expression by intracellular levels of DnrO and daunorubicin in Streptomyces peucetius. (FEMS Microbiol Lett. , 2010) PMID 20158521: Daunorubicin efflux in Streptomyces peucetius modulates biosynthesis by feedback regulation. (FEMS Microbiol Lett. , 2010) Cura
- frnH (Fren_00080, AF058302 11548-11033, -): putative NADH-dependent FMN reductase. two-component system C-6 quinone formation; 3.3 modification reduction; EC 1.5.1.42
  note: FrnH
  PMID 7615536: Identification of a flavin:NADH oxidoreductase involved in the biosynthesis of actinorhodin. Purification and characterization of the recombinant enzyme. (J Biol Chem. , 1995) PMID 18245777: Mechanism and regulation of the Two-component FMN-dependent monooxygenase ActVA-ActVB from Streptomyces coelicolor. (J Biol Chem. , 2008) PMID 19246012: Biosynthesis of actinorhodin and related antibiotics: discovery of alternative routes for quinone formation encoded in the act gene cluster. (Chem Biol. , 2009) PMID 22086671: Epoxyquinone formation catalyzed by a two-component flavin-dependent monooxygenase involved in biosynthesis of the antibiotic actinorhodin. (Chembiochem. , 2011) Curator's comment: Blast 5th, id50%, 2e-29 S.coelicolor_actVB Actinorhodin polyketide dimerase [Actino_00230]NADH-dependent FMN reductase -- [PMID:7615536](1995) ActVB の機能同定論文。 ActVB proteinはflavin:NADH oxidoreductaseであると示されている。 -- [PMID:18245777](2008) ActVA-ORF5/ActVB systemの論文を複数出しているValton J.らの報告。 ActVA-ORF5はActVBとFMN-dependent two-component monooxygenase systemを構成する。 ActVA-ORF5は還元型flavinを利用するmonooxygenase。 AvtVBはNADH:flavin oxidoreductaseで、ActVA-ORF5に還元型FMNを供給する。 ActVA-ORF5/ActVB systemはdihydrokalafunginのhydroxylationを触媒。 ActVBが還元型FMNの移動を調節して、monooxygenase活性を調節しうる。 -- [PMID:19246012](2009) actinorhodinで多く論文を出しているIchinose K.らの報告。 deletion mutantでvivo表現型確認。 emodinanthroneを基質としてvitro活性測定。 ActVA-ORF6よりActVA-ORF5/ActVBのほうがKm値が低い=親和性高い。 ActVA-ORF5/ActVB systemはC-8 hydroxylationに関与すると考えられていたが、BI
- frnI frenI (Fren_00090, AF058302 12555-11545, -): beta-ketoacyl synthase. 2.2 modification addition of starter unit
  note: FrnI; FABH (KAS III) homolog
  domain order (lower case is inactive): KS
  PMID 12767243: Ketosynthases in the initiation and elongation modules of aromatic polyketide synthases have orthogonal acyl carrier protein specificity. (Biochemistry. , 2003) Curator's comment: "Analysis of a 27 kb region of Streptomyces roseofulvus containing genes for frenolicin biosynthesis." cluster論文として報告があるのは10.2kbp領域のみ[PMID:8181754]。 このORFはその範囲外でGenBank登録AF058302に由来する。 -- [PMID:12767243](2003) ・2 priming KSs = ZhuH, FrenI ・2 elongation KSs(+CLF) = actI-ORF1+ORF2, tcmK+L ・6 ACPs = FrenN, FrenJ, ZhuN, ZhuG, Gra-ORF3, DpsG ・MAT を発現、精製して、組み合わせによる活性を確認している。 priming KSであるFrenI は、priming ACPであるFrenJ, ZhuGの存在下でacyl transfer活性が高いが、 minimal PKSのACPであるFrenN, ZhuN, DpsGの存在下では検出されない。 Related Reference ACC Q9F6D4 NITE R1128_00080 PmId PMID 11732905: In vitro reconstitution and analysis of the chain initiating enzymes of the R1128 polyketide synthase. (Biochemistry. , 2001) PMID 12767243: Ketosynthases in the initiation and elongation modules of aromatic polyketide synthases have orthogonal acyl carrier protein specificity. (Biochemistry. , 2003) PMID 19292437: Biosynthesis of aromatic polyketides in bacteria. (Acc Chem Res. , 2009) Curator's comment: Blast 3rd, id58%, 5e-99 Streptomyces lividans_fabH(zhuH) 3-oxoacyl-[acyl-carrier-protein] synthase 3 UniProt登録ではOrganismがStreptomyces lividansとなっているが、Streptomyces sp. R1128の間違いと思われる。GenBank登録はStreptomyces sp. R1128である。 --- [PMID: 11732905](2001) abstract ZhuHのprimer unit特異性を調べるため、様々なacyl-CoAsとmalonyl-ZhuG(ACP)の存在下で、beta-ketoacyl-ACP形成の
- frnJ frenJ (Fren_00100, AF058302 12736-12993, +): acyl carrier protein. 2.2 modification addition of starter unit
  note: FrnJ; second ACP for putative starter unit
  domain order (lower case is inactive): ACP
  PMID 12767243: Ketosynthases in the initiation and elongation modules of aromatic polyketide synthases have orthogonal acyl carrier protein specificity. (Biochemistry. , 2003) Curator's comment: "Analysis of a 27 kb region of Streptomyces roseofulvus containing genes for frenolicin biosynthesis." 論文として報告があるのは10.2kbp領域のみ[PMID:8181754]。 このORFはその範囲外でGenBank登録AF058302に由来する。 -- [PMID:12767243](2003) ・2 priming KSs = ZhuH, FrenI ・2 elongation KSs(+CLF) = actI-ORF1+ORF2, tcmK+L ・6 ACPs = FrenN, FrenJ, ZhuN, ZhuG, Gra-ORF3, DpsG ・MAT を発現、精製して、組み合わせによる活性を確認している。 priming KSであるFrenI は、priming ACPであるFrenJ, ZhuGの存在下でacyl transfer活性が高いが、 minimal PKSのACPであるFrenN, ZhuN, DpsGの存在下では検出されない。 Related Reference ACC Q9F6D5 NITE R1128_00070 PmId PMID 11732905: In vitro reconstitution and analysis of the chain initiating enzymes of the R1128 polyketide synthase. (Biochemistry. , 2001) PMID 12767243: Ketosynthases in the initiation and elongation modules of aromatic polyketide synthases have orthogonal acyl carrier protein specificity. (Biochemistry. , 2003) PMID 19292437: Biosynthesis of aromatic polyketides in bacteria. (Acc Chem Res. , 2009) Curator's comment: Blast 3rd, id46%, 1e-12 Streptomyces sp. R1128_zhuG Acyl carrier protein -- [PMID: 11732905](2001) abstract ZhuHのprimer unit特異性を調べるため、様々なacyl-CoAsとmalonyl-ZhuG(ACP)の存在下で、beta-ketoacyl-ACP形成の kineticsが測定された。Propionyl-CoA and isobutyryl-CoAは、ZhuHの最も好ましい基質であった。しかし、acetyl-CoA and butyryl-CoAも受け入れられ、伸長されることができた。 -- [PMID:12767243](2003) ・2 priming
- frnK (Fren_00110, AF058302 14136-13081, -): putative acyl-ACP thioesterase. type II thioesterase non-acetate starter unit; 1.4 Other
  note: FrnK; Streptomyces peucetius DpsD homolog
  PMID 21531566: Policing starter unit selection of the enterocin type II polyketide synthase by the type II thioesterase EncL. (Bioorg Med Chem. , 2011) Curator's comment: Blast 8th, id44%, 1e-51 Streptomyces maritimus_encL Putative acyl transferase EncL encL mutantはwildと類似したレベルのenterocinを産生。 encABCNDを含んだplasmidを異種性発現すると、benzoate-primed polyketides wailupemycinsを産生。 8His-tagged EncLをE.coliで産生してin vitro実験に使用。 EncABC + malonyl-CoA でuncharacterized acetate primed polyketidesが産生されるが、この反応にEncLを加えるとこれらの産物が減る。 EncABCN + benzoyl-CoA, malonyl-CoA でbenzoate-primed wailupemycinsが産生されるが、この反応にEncLを加えるとこれらの産物が増える。 acetyl- and benzoyl-EncC に EncLを加えたときのholo-EncC, acetyl-EncC, and benzoyl-EncCの量をタイムコースで定量。 acetyl-EncCはEncLを加えて30秒後に枯渇。これに対応するholo-EncC増加あり。 benzoyl-EncCは相対的にゆっくり加水分解された。 これらの結果からEncLは、misprimed acetyl-ACP(EncC)を加水分解してEncCに戻すことにより正しいstarter unit benzoyl-ACP(EncC)が取り込まれ、enterocin合成が進むようにすると提唱。 ACC Q9F6D9 NITE R1128_00030 PmId PMID 15260498: The acyltransferase homologue from the initiation module of the R1128 polyketide synthase is an acyl-ACP thioesterase that edits acetyl primer units. (Biochemistry. , 2004) Curator's comment: Blast 18th, id47%, 4e-46 Streptomyces sp. R1128_zhuC Acyl transferase tcm minimal PKS genesとの発現でZhuCの役割を確認。 tcm minimal PKSは非acetateなacyl基で直接primeされることができる。 ZhuCがあるとacetate-primed decaketides合成がなくなり、hexanoyl-primed octaketides合成のみになる。 ZhuCは、hexanoyl- and octanoyl-ACPより100倍よい特異性をacetyl- and propionyl-ACPに持つ。 ZhuCはacyl-ZhuG から holo-ZhuNへのtransacylationを触媒するが
- frnL fren-ORF1 (Fren_00120, AF058302 14336-15613, +): polyketide synthase beta-ketoacyl synthase subunit. type II PKS; 1.1 PKS
  note: FrnL; ORF1 of Bibb et al
  domain order (lower case is inactive): KS
  PMID 8181754: Cloning, sequencing and deduced functions of a cluster of Streptomyces genes probably encoding biosynthesis of the polyketide antibiotic frenolicin. (Gene. , 1994) Curator's comment: [PMID:8181754](1994) frenolicin biosynthesis gene clusterにある6ORFの同定。 ORF1: PKS beta-ketoacyl synthase(condensing enzyme) perhaps carries an acytransferase site たいてい見られるKSとCLFのoverlapなし。 --- 上記論文のref論文1993bでfren minimal genesをact minimal genesと組み合わせてpolyketide形成を検討している。 [PMIDなし]Engineered biosynthesis of novel polyketides: manipulation and analysis of an aromatic polyketide synthase with unproven catalytic specificities. J. Am. Chem. Soc., 1993 Related Reference ACC Q54495 NITE Nogl_00370 PmId PMID 8668120: A gene cluster involved in nogalamycin biosynthesis from Streptomyces nogalater: sequence analysis and complementation of early-block mutations in the anthracycline pathway. (Mol Gen Genet. , 1996) Curator's comment: Blast 10th, id72%, 1e-167 Streptomyces nogalater_snoa1 Snoa1 [DoBISCUIT]polyketide synthase beta-ketoacyl synthase subunit S. nogalaterのanthracycline生合成gene clusterを解析。 11kb領域に11ORFs(snoEDCBA123XYZ)が同定されている。 sno1: KS, AT aclacinomycin生合成がブロックされたS.galilaeus mutantsの相補によりminimal PKSを確認している。
- frnM fren-ORF2 (Fren_00130, AF058302 15694-16974, +): polyketide synthase chain length factor subunit. type II PKS; 1.1 PKS
  note: FrnM; noncatalytic subunit of KAS; ORF2 of Bibb et al
  domain order (lower case is inactive): CLF
  PMID 8181754: Cloning, sequencing and deduced functions of a cluster of Streptomyces genes probably encoding biosynthesis of the polyketide antibiotic frenolicin. (Gene. , 1994) Curator's comment: [PMID:8181754](1994) frenolicin biosynthesis gene clusterにある6ORFの同定。 ORF2: KSに似たPKS subunitだが、active siteを欠く。 たいてい見られるKSとCLFのoverlapなし。 --- 上記論文のref論文1993bでfren minimal genesをact minimal genesと組み合わせてpolyketide形成を検討している。 [PMIDなし]Engineered biosynthesis of novel polyketides: manipulation and analysis of an aromatic polyketide synthase with unproven catalytic specificities. J. Am. Chem. Soc., 1993/取り寄せ済 fren-ORF2をact-ORF2の代わりに導入すると、18Cなfrenolicinと16Cなnanaomycinを産生するので、炭素鎖長を調節するようだ。
- frnN fren-ORF3 (Fren_00140, AF058302 17047-17298, +): polyketide synthase acyl carrier protein subunit. type II PKS; 1.1 PKS
  note: FrnN; ORF3 of Bibb et al
  domain order (lower case is inactive): ACP
  PMID 8181754: Cloning, sequencing and deduced functions of a cluster of Streptomyces genes probably encoding biosynthesis of the polyketide antibiotic frenolicin. (Gene. , 1994) PMID 8468280: Genetic construction and functional analysis of hybrid polyketide synthases containing heterologous acyl carrier proteins. (J Bacteriol. , 1993) PMID 7972098: Engineered biosynthesis of novel polyketides: influence of a downstream enzyme on the catalytic specificity of a minimal aromatic polyketide synthase. (Proc Natl Acad Sci U S A. , 1994) PMID 12705828: Solution structure and backbone dynamics of the holo form of the frenolicin acyl carrier protein. (Biochemistry. , 2003) Curator's comment: [PMID:8181754](1994) frenolicin biosynthesis gene clusterにある6ORFの同定。 ORF3: PKS acyl carrier protein 配列解析のみ。 -- [PMID: 8468280](1993) pIJ5214にあるACPをfrenolicin ACPと仮定して、hybrid PKS合成に使っている。 このpIJ5214が[PMID:8181754]で配列解析されている。 -- [PMID:7972098](1994) minimal PKS, KR, CYCについて、act genesとfren genesを組み合わせた株での産物解析あり。 -- [PMID:12705828](2003) abstract fren holo-ACPの構造解析。 Related Reference ACC Q02054 NITE Actino_00200 PmId PMID 16285746: Self-malonylation is an intrinsic property of a chemically synthesized type II polyketide synthase acyl carrier protein. (Biochemistry. , 2005) PMID 19361520: Probing the Interactions of early polyketide intermediates with the Actinorhodin ACP from S. coelicolor A3(2). (J Mol Biol. , 2009) PMID 19381365: Preliminary kinetic analysis of acyl carrier protein-ketoacylsynthase i
- frnO fren-ORFX (Fren_00150, AF058302 17862-17380, -): hypothetical protein. 5.4 hypothetical protein
  note: FrnO; ORFX of Bibb et al
  PMID 8181754: Cloning, sequencing and deduced functions of a cluster of Streptomyces genes probably encoding biosynthesis of the polyketide antibiotic frenolicin. (Gene. , 1994) Curator's comment: frenolicin biosynthesis gene clusterにある6ORFの同定。 ORFX: act and otc clusterなどStreptomyces種の芳香族抗生物質生合成gene clusterに見られる 機能不明遺伝子。actVI-ORFA homolog. Related Reference ACC Q53925 NITE Actino_00020 PmId PMID 17227452: Possible involvement of ActVI-ORFA in transcriptional regulation of actVI tailoring-step genes for actinorhodin biosynthesis. (FEMS Microbiol Lett. , 2007) Curator's comment: Blast 10th, id42%, 2e-21 Streptomyces coelicolor_ORFA(actVI-ORFA) Hydroxylacyl-CoA dehydrogenase [Actino_00020]hypothetical protein actVI-ORFA mutantはactinorhodin産生減少、中間体(S)-DNPAとshunt産物(S)-NHABを蓄積。相補で回復。 また、同じmutantでactVI-ORF1発現量が減少。相補で回復。 よってActVI-ORFAは、post-PKS tailoring enzymeであるactVI-ORF1の発現を通してactinorhodin産生に影響を与えるregulatory roleを持つ可能性あり。
- frnP fren-ORF5 (Fren_00160, AF058302 18015-18830, +): putative polyketide C-9 ketoreductase. 3.3 modification reduction
  note: FrnP; ORF5 of Bibb et al
  PMID 8181754: Cloning, sequencing and deduced functions of a cluster of Streptomyces genes probably encoding biosynthesis of the polyketide antibiotic frenolicin. (Gene. , 1994) Curator's comment: frenolicin biosynthesis gene clusterにある6ORFの同定。 ORF5: polyketide beta-ketoreductase 配列解析のみ。 actIII homolog Related Reference ACC Q8VWB5 PmId PMID 8157619: Nucleotide sequence of the aknA region of the aklavinone biosynthetic gene cluster of Streptomyces galilaeus. (J Bacteriol. , 1994) Curator's comment: Blast 6th, id70%, 1e-92 Streptomyces galilaeus_aknA AknA 2-hydroxyaklavinone(polyketide C9の位置にOH基が残っているaklavinone)を産生するS. galilaeus ANR-58では、aknAの配列に変更がある。 ACC P16544 NITE Actino_00170 PmId PMID 2394677: Biosynthesis of anthraquinones by interspecies cloning of actinorhodin biosynthesis genes in streptomycetes: clarification of actinorhodin gene functions. (J Bacteriol. , 1990) PMID 15458634: The crystal structure of the actIII actinorhodin polyketide reductase: proposed mechanism for ACP and polyketide binding. (Structure. , 2004) PMID 18205400: Inhibition kinetics and emodin cocrystal structure of a type II polyketide ketoreductase. (Biochemistry. , 2008) PMID 18691223: Localization of the ActIII actinorhodin polyketide ketoreductase to the cell wall. (FEMS Microbiol Lett. , 2008) Curator's comment: Blast 35th, id64%, 3e-84 Streptomyces coelicolor_actIII Putative ketoacyl reductase [Actino_00170]C-9 ketoreductase --- [PMID: 2394677](1990) anthracyclines 2-hydroxyaklavinoneを産生するStr
- frnQ fren-ORF4 (Fren_00170, AF058302 18830-19825, +): putative cyclase/dehydratase. 1st ring; 3.4 other modification
  note: FrnQ; actVII homolog; ORF4 of Bibb et al
  PMID 8181754: Cloning, sequencing and deduced functions of a cluster of Streptomyces genes probably encoding biosynthesis of the polyketide antibiotic frenolicin. (Gene. , 1994) Curator's comment: frenolicin biosynthesis gene clusterにある6ORFの同定。 ORF4: bifunctional cyclase/dehydrase 配列解析のみ。 actVII homolog. Related Reference ACC Q02055 NITE Actino_00210 PmId PMID 11851466: Genetic Contributions to Understanding Polyketide Synthases. (Chem Rev. , 1997) Curator's comment: Blast 7th, id46%, 8e-62 Streptomyces coelicolor_actVII Actinorhodin polyketide synthase bifunctional cyclase/dehydratase [Actino_00210]cyclase/dehydratase(1st ring) -- [Pubmed登録なし]Engineered Biosynthesis of Novel Polyketides: actVII and actIV Genes Encode Aromatase and Cyclase Enzymes, Respectively. J. Am. Chem. Soc., 1994, 116 (24), pp 10855-10859 act minimal PKS, KR(actIII ), actVII, actIV の様々な組み合わせのrecombinantsによって産生されたpolyketides構造を測定。 minimal PKS = SEK4 minimal PKS + act KR = mutactin minimal PKS + act KR + actVII = SEK34 minimal PKS + act KR + actVII + actIV = DMAC ActVII は1st carbocyclic ringの2つのdehydrationsを触媒することを担うaromataseとして機能する。 ActIV は2つめのringを形成するための分子内aldol縮合を触媒するcyclaseである。 ActVII homologsは、gra, fren, tcm, gris生合成clusterにある。 ActIV homologsは、gra, fren, gris生合成clusterにある。 -- [PMID:11851466](1997) 上記PMIDなし論文がRef採用されているレビュー。 ActVII とgra, fren homologsはdidomain aromataseで、9-KRで還元されたC9-OH基を含み、2分子の水を除去をする。 対して、N末だけActVII と似ているmonodomain aromatase_tcmNは、非還元polykeideを合成するPKSのcomponentである。
- frnR (Fren_00180, AF058302 19822-20766, +): putative cyclase/dehydratase. 2nd ring; 3.4 other modification
  note: FrnR; actIV homolog
  PMID 10206788: Isolation and characterization of the naphthocyclinone gene cluster from Streptomyces arenae DSM 40737 and heterologous expression of the polyketide synthase genes. (Gene. , 1999) Curator's comment: Blast 5th, id54%, 2e-82 Streptomyces arenae__ncnE Cyclase [Naphcy_00060]cyclase/dehydratase NcnE: cyclase actIVとid55.2% ncnE + actKR, PKS, ARO → 3,8 DMAC and aloesaponarin II産生 act KR, PKS, ARO, CYCでも同じもの産生。 よってNcnE = act CYC(actIV gene) ActIVはC5-C14 2nd ring cyclizationを担う。 ACC Q93IZ0 NITE Actino_00220 PmId PMID 11851466: Genetic Contributions to Understanding Polyketide Synthases. (Chem Rev. , 1997) Curator's comment: Blast 12th, id52%, 2e-75 Streptomyces coelicolor_SCO5091 Cyclase [Actino_00220]cyclase/dehydratase_actIV(actIORF5) -- [Pubmed登録なし]Engineered Biosynthesis of Novel Polyketides: actVII and actIV Genes Encode Aromatase and Cyclase Enzymes, Respectively. J. Am. Chem. Soc., 1994, 116 (24), pp 10855-10859 act minimal PKS, KR(actIII ), actVII, actIV の様々な組み合わせのrecombinantsによって産生されたpolyketides構造を測定。 minimal PKS = SEK4 minimal PKS + act KR = mutactin minimal PKS + act KR + actVII = SEK34 minimal PKS + act KR + actVII + actIV = DMAC ActVII は1st carbocyclic ringの2つのdehydrationsを触媒することを担うaromataseとして機能する。 AcyIV は2つめのringを形成するための分子内aldol縮合を触媒するcyclase(aldolase)である。 ActVII homologsは、gra, fren, tcm, gris生合成clusterにある。 ActIV homologsは、gra, fren, gris生合成clusterにある。 -- [PMID:11851466](1997) 上記PMIDなし論文がRef採用されているレビュー。
- frnS (Fren_00190, AF058302 21834-20917, -): hypothetical protein. 5.4 hypothetical protein
- frnT (Fren_00200, AF058302 23021-21831, -): putative FMNH2-dependent monooxygenase. two-component system C-6 quinone formation; 3.3 modification reduction
  note: FrnT; actVA-ORF5 homolog
  PMID 18245777: Mechanism and regulation of the Two-component FMN-dependent monooxygenase ActVA-ActVB from Streptomyces coelicolor. (J Biol Chem. , 2008) PMID 19246012: Biosynthesis of actinorhodin and related antibiotics: discovery of alternative routes for quinone formation encoded in the act gene cluster. (Chem Biol. , 2009) PMID 22086671: Epoxyquinone formation catalyzed by a two-component flavin-dependent monooxygenase involved in biosynthesis of the antibiotic actinorhodin. (Chembiochem. , 2011) PMID 23601640: Biosynthetic conclusions from the functional dissection of oxygenases for biosynthesis of actinorhodin and related streptomyces antibiotics. (Chem Biol. , 2013) Curator's comment: BLAST id43%, 7e-61 S.coelicolor_actVA-ORF5 ActVA 5 protein [Actino_00110]FMNH2-dependent monooxygenase -- [PMID: 18245777](2008) ActVA-ORF5/ActVB systemの論文を複数出しているValton J.らの報告。 ActVA-ORF5はActVBとFMN-dependent two-component monooxygenase systemを構成する。 ActVA-ORF5は還元型flavinを利用するmonooxygenase。 AvtVBはNADH:flavin oxidoreductaseで、ActVA-ORF5に還元型FMNを供給する。 ActVA-ORF5/ActVB systemはdihydrokalafunginのhydroxylationを触媒。 ActVBが還元型FMNの移動を調節して、monooxygenase活性を調節しうる。 -- [PMID: 19246012](2009) actinorhodinで多く論文を出しているIchinose K.らの報告。 deletion mutantでvivo表現型確認。 emodinanthroneを基質としてvitro活性測定。 ActVA-ORF6よりActVA-ORF5/ActVBのほうがKm値が低い=親和性高い。 ActVA-ORF5/ActVB systemはC-8 hydroxylationに関与すると考えられていたが、BIQs生合成clustersに共通する遺伝子であることから、共通の反応であるquinone形成におけるC-6 oxygenationを担うことが示されている。 ActVA-ORF6もこの反応を担うが、ActVA-ORF5/ActVB sys
- frnU (Fren_00210, AF058302 23432-23106, -): putative oxidoreductase. 3.3 modification reduction
  note: FrnU; actVA-ORF4 homolog
  PMID 12399480: Expression, purification, and characterization of AknX anthrone oxygenase, which is involved in aklavinone biosynthesis in Streptomyces galilaeus. (J Bacteriol. , 2002) Curator's comment: Blast 12th, id31%, 6e-06 Streptomyces galilaeus(3AR-33)_aknX AknX AknXをE.coliで過剰発現、精製、酵素活性測定。 emodinanthrone → anthraquinone emodinへ変換するanthrone oxygenase activity確認あり。 TcmHのようなoxygen activationのための補欠分子族を持たないので、peroxy anion intermediateを介した異なるメカニズムが提唱されている。 AknX, DnrG, DauG, SnoaBなどとFrnUを含んだalignment、系統樹作成あり。 MtmOIII, TcmH, ActVA-ORF6と同様にFrnUは、AknXなどのpossible aklanonic acid anthrone oxygenasesの群には入らない。
- gapX (Fren_00220, AF058302 24998-23613, -): putative glyceraldehyde-3-phosphate dehydrogenase. 5.1 general function

PKS Type: TypeII
Starter Unit: butyryl-ACP
Chain Length: 8
Sugar Unit: none
Classification: Benzoisochromanequinone (BIQ)
Activity: Antibacterial, Antiprotozoal
Composition: C18H18O7, Frenolicin

References
Engineered biosynthesis of novel polyketides: influence of a downstream enzyme on the catalytic specificity of a minimal aromatic polyketide synthase. McDaniel R, Ebert-Khosla S, Fu H, Hopwood DA, Khosla C. Proc Natl Acad Sci U S A. 91 (1994) 11542-6, PMID 7972098
Cloning, sequencing and deduced functions of a cluster of Streptomyces genes probably encoding biosynthesis of the polyketide antibiotic frenolicin. Bibb MJ, Sherman DH, Omura S, Hopwood DA. Gene. 142 (1994) 31-9, PMID 8181754
Genetic construction and functional analysis of hybrid polyketide synthases containing heterologous acyl carrier proteins. Khosla C, McDaniel R, Ebert-Khosla S, Torres R, Sherman DH, Bibb MJ, Hopwood DA. J Bacteriol. 175 (1993) 2197-204, PMID 8468280
Solution structure and backbone dynamics of the holo form of the frenolicin acyl carrier protein. Li Q, Khosla C, Puglisi JD, Liu CW. Biochemistry. 42 (2003) 4648-57, PMID 12705828
Ketosynthases in the initiation and elongation modules of aromatic polyketide synthases have orthogonal acyl carrier protein specificity. Tang Y, Lee TS, Kobayashi S, Khosla C. Biochemistry. 42 (2003) 6588-95, PMID 12767243